Trdn (MGI:MGI:1924007)
Organism: Mus musculus
Type: Gene Ontology causal activity model

Annotated activities:
- Trdn acts causally upstream of or within response to bacterium [expression pattern: PMID 23012479]
- Trdn acts causally upstream of or within heart contraction [mutant phenotype: PMID 19383796]
- Trdn acts causally upstream of or within release of sequestered calcium ion into cytosol by sarcoplasmic reticulum (occurs in cardiac muscle cell) [mutant phenotype: PMID 19383796]
Other statements:
- Trdn (located in membrane) [author statement supported by traceable reference: PMID 11707337]